Data on one enzyme class from the literature (BRENDA) (part 1 of 3)
Reaction: trans-cinnamate + [reduced NADPH-hemoprotein reductase] + O2 = 4-hydroxycinnamate + [oxidized NADPH-hemoprotein reductase] + H2O
Natural substrates and products in Helianthus tuberosus: trans-cinnamate + [reduced NADPH-hemoprotein reductase] + O2 -> 4-hydroxycinnamate + [oxidized NADPH-hemoprotein reductase] + H2O (the enzyme is regulated by the NADPH/NADP+ ratio) [Beneviste 1977]; trans-cinnamate + [reduced NADPH-hemoprotein reductase] + O2 -> 4-hydroxycinnamate + [oxidized NADPH-hemoprotein reductase] + H2O (enzyme catalyzes the first oxidative step of the phenylpropanoid pathway) [Teutsch 1993, Urban 1994]
Substrates and products in Helianthus tuberosus: trans-cinnamate + [reduced NADPH-hemoprotein reductase] + O2 -> 4-hydroxycinnamate + [oxidized NADPH-hemoprotein reductase] + H2O [Beneviste 1977, Reichhart 1982, Gabriac 1991, Teutsch 1993, Urban 1994, Pierrel 1994, Gravot 2004]; 7-ethoxycoumarin + [reduced NADPH-hemoprotein reductase] + O2 -> ? (demethylase) [Pierrel 1994]; 7-methoxycoumarin + [reduced NADPH-hemoprotein reductase] + O2 -> umbelliferone + ? + [oxidized NADPH-hemoprotein reductase] + H2O (demethylase) [Pierrel 1994]; chlorotoluron + [reduced NADPH-hemoprotein reductase] + O2 -> ? (methylhydroxylase activity) [Pierrel 1994]; p-chloro-N-methylaniline + [reduced NADPH-hemoprotein reductase] + O2 -> p-chloroaniline + ? + [oxidized NADPH-hemoprotein reductase] + H2O (N-demethylase activity) [Pierrel 1994]
Cofactors in Helianthus tuberosus: cytochrome P450 (electrons are transferred from NADPH, the preferential electron donor of the system, to cytochrome P-450 via NADPH-cytochrome P-450 reductase) [Beneviste 1977]; NADH (NADH alone can not supply the enzyme with electrons. NADH, 0.5 mM, results in 51% stimulation when NADPH is present at a saturating level, 0.5 mM) [Beneviste 1977]; cytochrome P450 [Reichhart 1982, Gabriac 1991, Teutsch 1993, Urban 1994, Pierrel 1994]
Inhibitors (-) in Helianthus tuberosus: NADP+ (competitive) [Beneviste 1977]; 1-aminobenzotriazole (autocatalytic inactivation) [Reichhart 1982]; 1-aminobenzotriazole [Pierrel 1994]; 2,4-dichloro-1-prop-2-ynyloxy-benzene [Pierrel 1994]; 2-isopropyl-4-pentenamide [Pierrel 1994]; phenoxy-1-propyne [Pierrel 1994]; 8-methoxypsoralen [Gravot 2004]; psoralen [Gravot 2004]
Ki in Helianthus tuberosus: 0.0048 mM for 8-methoxypsoralen (pH 7.4) [Gravot 2004]; 0.0054 mM for psoralen (pH 7.4) [Gravot 2004]
KM in Helianthus tuberosus: 0.013 mM for NADPH [Beneviste 1977]; 0.005 mM for trans-cinnamate [Pierrel 1994]; 0.555 mM for 7-ethoxycoumarin [Pierrel 1994]; 1.919 mM for p-chloro-N-methylaniline [Pierrel 1994]; 4 mM for 7-methoxycoumarin [Pierrel 1994]; 1 mM for trans-cinnamate (pH 7.4) [Gravot 2004]
kcat in Helianthus tuberosus: 0.000233 s-1 for chlorotoluron [Pierrel 1994]; 0.0567 s-1 for 7-ethoxycoumarin [Pierrel 1994]; 0.19 s-1 for 7-methoxycoumarin [Pierrel 1994]; 2.37 s-1 for p-chloro-N-methylaniline [Pierrel 1994]; 4.95 s-1 for trans-cinnamate [Pierrel 1994]; 129.1 s-1 for trans-cinnamate (pH 7.4) [Gravot 2004]
Localisation in Helianthus tuberosus: endoplasmic reticulum [Beneviste 1977]; microsome [Reichhart 1982, Gabriac 1991, Urban 1994, Pierrel 1994]
Source tissue in Helianthus tuberosus: tuber [Beneviste 1977, Reichhart 1982, Gabriac 1991, Teutsch 1993]
Subunits in Helianthus tuberosus: x * 57000, SDS-PAGE [Gabriac 1991]
Molecular weight in Helianthus tuberosus: 57000 Da (x * 57000, SDS-PAGE) [Gabriac 1991]
Cloning in Helianthus tuberosus: expression in Saccharomyces cerevisiae [Urban 1994, Gravot 2004]
Natural substrates and products in Arabidopsis thaliana: trans-cinnamate + [reduced NADPH-hemoprotein reductase] + O2 -> 4-hydroxycinnamate + [oxidized NADPH-hemoprotein reductase] + H2O (enzyme of the phenylpropanoid pathway) [Bell-Lelong 1997]
Substrates and products in Arabidopsis thaliana: trans-cinnamate + [reduced NADPH-hemoprotein reductase] + O2 -> 4-hydroxycinnamate + [oxidized NADPH-hemoprotein reductase] + H2O [Bell-Lelong 1997, Chen 2007a]; (2E)-3-(2,3-dimethoxyphenyl)prop-2-enoic acid + [reduced NADPH-hemoprotein reductase] + O2 -> (2E)-3-(4-hydroxy-2,3-dimethoxyphenyl)prop-2-enoic acid + [oxidized NADPH-hemoprotein reductase] + H2O [Chen 2007a]; (2E)-3-(2-chlorophenyl)prop-2-enoic acid + [reduced NADPH-hemoprotein reductase] + O2 -> (2E)-3-(2-chloro-4-hydroxyphenyl)prop-2-enoic acid + [oxidized NADPH-hemoprotein reductase] + H2O [Chen 2007a]; (2E)-3-(2-ethoxyphenyl)prop-2-enoic acid + [reduced NADPH-hemoprotein reductase] + O2 -> (2E)-3-(2-ethoxy-4-hydroxyphenyl)prop-2-enoic acid + [oxidized NADPH-hemoprotein reductase] + H2O [Chen 2007a]; (2E)-3-(2-fluorophenyl)prop-2-enoic acid + [reduced NADPH-hemoprotein reductase] + O2 -> (2E)-3-(2-fluoro-4-hydroxyphenyl)prop-2-enoic acid + [oxidized NADPH-hemoprotein reductase] + H2O [Chen 2007a]; (2E)-3-(2-hydroxyphenyl)prop-2-enoic acid + [reduced NADPH-hemoprotein reductase] + O2 -> (2E)-3-(2,4-dihydroxyphenyl)prop-2-enoic acid + [oxidized NADPH-hemoprotein reductase] + H2O [Chen 2007a]; (2E)-3-(2-methoxyphenyl)prop-2-enoic acid + [reduced NADPH-hemoprotein reductase] + O2 -> (2E)-3-(4-hydroxy-2-methoxyphenyl)prop-2-enoic acid + [oxidized NADPH-hemoprotein reductase] + H2O [Chen 2007a]; (2E)-3-(2-methylphenyl)prop-2-enoic acid + [reduced NADPH-hemoprotein reductase] + O2 -> (2E)-3-(4-hydroxy-2-methylphenyl)prop-2-enoic acid + [oxidized NADPH-hemoprotein reductase] + H2O [Chen 2007a]; (2E)-3-(2-nitrophenyl)prop-2-enoic acid + [reduced NADPH-hemoprotein reductase] + O2 -> (2E)-3-(4-hydroxy-2-nitrophenyl)prop-2-enoic acid + [oxidized NADPH-hemoprotein reductase] + H2O [Chen 2007a]; (2E)-3-(3-chlorophenyl)prop-2-enoic acid + [reduced NADPH-hemoprotein reductase] + O2 -> (2E)-3-(3-chloro-4-hydroxyphenyl)prop-2-enoic acid + [oxidized NADPH-hemoprotein reductase] + H2O [Chen 2007a]; (2E)-3-(3-fluorophenyl)prop-2-enoic acid + [reduced NADPH-hemoprotein reductase] + O2 -> (2E)-3-(3-fluoro-4-hydroxyphenyl)prop-2-enoic acid + [oxidized NADPH-hemoprotein reductase] + H2O [Chen 2007a]; (2E)-3-(3-hydroxyphenyl)prop-2-enoic acid + [reduced NADPH-hemoprotein reductase] + O2 -> (2E)-3-(3,4-dihydroxyphenyl)prop-2-enoic acid + [oxidized NADPH-hemoprotein reductase] + H2O [Chen 2007a]; (2E)-3-(3-methoxyphenyl)prop-2-enoic acid + [reduced NADPH-hemoprotein reductase] + O2 -> (2E)-3-(4-hydroxy-3-methoxyphenyl)prop-2-enoic acid + [oxidized NADPH-hemoprotein reductase] + H2O [Chen 2007a]
Substrates and products in Arabidopsis thaliana: (2E)-3-(3-methylphenyl)prop-2-enoic acid + [reduced NADPH-hemoprotein reductase] + O2 -> (2E)-3-(4-hydroxy-3-methylphenyl)prop-2-enoic acid + [oxidized NADPH-hemoprotein reductase] + H2O [Chen 2007a]; (2E)-3-(3-nitrophenyl)prop-2-enoic acid + [reduced NADPH-hemoprotein reductase] + O2 -> (2E)-3-(4-hydroxy-3-nitrophenyl)prop-2-enoic acid + [oxidized NADPH-hemoprotein reductase] + H2O [Chen 2007a]; 2-chlorocinnamic acid + [reduced NADPH-hemoprotein reductase] + O2 -> ? + [oxidized NADPH-hemoprotein reductase] + H2O [Chen 2007a]; 2-fluorocinnamic acid + [reduced NADPH-hemoprotein reductase] + O2 -> ? + [oxidized NADPH-hemoprotein reductase] + H2O [Chen 2007a]; 3-hydroxycinnamic acid + [reduced NADPH-hemoprotein reductase] + O2 -> ? + [oxidized NADPH-hemoprotein reductase] + H2O [Chen 2007a]
Cofactors in Arabidopsis thaliana: cytochrome P450 (cytochrome P450-dependent monooxygenase) [Bell-Lelong 1997]
KM in Arabidopsis thaliana: 0.0005 mM for trans-cinnamate (30°C) [Chen 2007a]; 0.0005 mM for trans-cinnamate (0.0005-0.04 mM substrate and 1 mM NADPH, at 30°C) [Chen 2007a]; 0.0022 mM for 2-chlorocinnamic acid (0.0005-0.04 mM substrate and 1 mM NADPH, at 30°C) [Chen 2007a]; 0.0023 mM for 2-fluorocinnamic acid (0.0005-0.04 mM substrate and 1 mM NADPH, at 30°C) [Chen 2007a]; 0.0131 mM for 3-hydroxycinnamic acid (0.0005-0.04 mM substrate and 1 mM NADPH, at 30°C) [Chen 2007a]; 0.0131 mM for (2E)-3-(2-nitrophenyl)prop-2-enoic acid (0.0005-0.04 mM substrate and 1 mM NADPH, at 30°C) [Chen 2007a]; 0.0131 mM for (2E)-3-(2-methylphenyl)prop-2-enoic acid (0.0005-0.04 mM substrate and 1 mM NADPH, at 30°C) [Chen 2007a]; 0.0131 mM for (2E)-3-(2-methoxyphenyl)prop-2-enoic acid (0.0005-0.04 mM substrate and 1 mM NADPH, at 30°C) [Chen 2007a]; 0.0131 mM for (2E)-3-(2-ethoxyphenyl)prop-2-enoic acid (0.0005-0.04 mM substrate and 1 mM NADPH, at 30°C) [Chen 2007a]
kcat in Arabidopsis thaliana: 1.72 s-1 for trans-cinnamate (30°C) [Chen 2007a]
Function in Arabidopsis thaliana: malfunction (defects in cinnamate 4-hydroxylase lead to perturbation in phenylpropanoid metabolism) [Schilmiller 2009]
Source tissue in Arabidopsis thaliana: root [Bell-Lelong 1997]; xylem (cell undergoing lignification) [Bell-Lelong 1997]
Variants in Arabidopsis thaliana: A306T (naturally occuring mutation, characterization of a ref3 mutant: the mutant allele contains a single G-A transition, which results in a mis-sense mutation) [Schilmiller 2009]; G99E (naturally occuring mutation, characterization of a ref3 mutant: the mutant allele contains a single G-A transition, which results in a mis-sense mutation) [Schilmiller 2009]; R249K (naturally occuring mutation, characterization of a ref3 mutant: the mutant allele contains a single G-A transition, which results in a mis-sense mutation) [Schilmiller 2009]
Cloning in Arabidopsis thaliana: expressed in Saccharomyces cerevisiae strain WAT11 [Chen 2007a]; expressed in Escherichia coli [Schilmiller 2009]
Natural substrates and products in Cucumis sativus: trans-cinnamate + [reduced NADPH-hemoprotein reductase] + O2 -> 4-hydroxycinnamate + [oxidized NADPH-hemoprotein reductase] + H2O (blue-light treatment of etiolated seedlings mediates a transient and concurrent increase in activity of cotyledons but not of hypocotyl) [Billett 1980]
Substrates and products in Cucumis sativus: trans-cinnamate + [reduced NADPH-hemoprotein reductase] + O2 -> 4-hydroxycinnamate + [oxidized NADPH-hemoprotein reductase] + H2O [Billett 1980, Billett 1978a, Billett 1978b]
Cofactors in Cucumis sativus: cytochrome P450 (involved in hydroxylation) [Billett 1978a]; NADH (NADH has a synergistic effect on NADPH-supported hydroxylation, at both nonsaturating, 0.1 mM, and near-saturating, 1 mM, concentrations of NADPH) [Billett 1978a]
Metals and ions in Cucumis sativus: KCN (1 mM, increase to 125% of the activity) [Billett 1978a]
Activators (+) in Cucumis sativus: 2-mercaptoethanol (0.1 mM, stimulates) [Billett 1978a]; ascorbic acid (0.1 mM, stimulates) [Billett 1978a]; dithiothreitol (0.1 mM, stimulates) [Billett 1978a]; glutathione (0.1 mM, stimulates) [Billett 1978a]
Inhibitors (-) in Cucumis sativus: 2,4-dinitrophenol (0.1 mM, 83% loss of activity) [Billett 1978a]; 2-mercaptoethanol (2.0 mM) [Billett 1978a]; antimycin A (0.005 mM, 16% loss of activity) [Billett 1978a]; ascorbic acid (2.0 mM) [Billett 1978a]; chlorogenic acid (0.1 mM, 9% loss of activity) [Billett 1978a]; CO [Billett 1978a]; CuSO4 (1 mM, complete loss of activity) [Billett 1978a]; dithiothreitol (2.0 mM) [Billett 1978a]; EDTA (1 mM, 18% loss of activity) [Billett 1978a]; FAD (1 mM, 73% loss of activity) [Billett 1978a]; FMN (1 mM, 75% loss of activity) [Billett 1978a]; gallic acid (0.1 mM, 20% loss of activity) [Billett 1978a]; KCl (200 mM, 39% loss of activity. 500 mM, 69% loss of activity) [Billett 1978a]; KCN (10 mM, 21% loss of activity) [Billett 1978a]; menadione (0.1 mM, 92% loss of activity) [Billett 1978a]; MnCl2 (1 mM, 27% loss of activity) [Billett 1978a]; no inhibition by p-coumaric acid [Billett 1978a]; Sodium azide (10 mM, 64% loss of activity) [Billett 1978a]; a specific and reversible macromolecular inhibitor from dark-grown hypocotyl of Cucumis sativus [Billett 1978b]
KM in Cucumis sativus: 0.0025 mM for trans-cinnamate [Billett 1978a]
Localisation in Cucumis sativus: endoplasmic reticulum [Billett 1978a]
Source tissue in Cucumis sativus: cotyledon [Billett 1980, Billett 1978a]; hypocotyl [Billett 1980, Billett 1978a]; seedling [Billett 1980, Billett 1978b]; leaf (viral infections induce cinnamic acid 4-hydroxylase mRNA expression) [Belles 2008]
pH optimum in Cucumis sativus: 7.5 [Billett 1978a]
pH range in Cucumis sativus: 5.5-8.8 (about 50% of maximal activity at pH 5.5 and at pH 8.8) [Billett 1978a]
Natural substrates and products in Populus sieboldii x Populus grandidentata: trans-cinnamate + [reduced NADPH-hemoprotein reductase] + O2 -> 4-hydroxycinnamate + [oxidized NADPH-hemoprotein reductase] + H2O (enzyme is involved in lignification) [Sato 2004]
Substrates and products in Populus sieboldii x Populus grandidentata: trans-cinnamate + [reduced NADPH-hemoprotein reductase] + O2 -> 4-hydroxycinnamate + [oxidized NADPH-hemoprotein reductase] + H2O [Hong 2005]
Inhibitors (-) in Populus sieboldii x Populus grandidentata: 4-amino-5-(2-chlorophenyl)-2,4-dihydro-3H-1,2,4-triazole-3-thione (IC50: above 0.1 mM) [Hong 2005]; 4-amino-5-(3-chlorophenyl)-2,4-dihydro-3H-1,2,4-triazole-3-thione (IC50: 0.005 mM) [Hong 2005]; 4-amino-5-(3-fluorophenyl)-2,4-dihydro-3H-1,2,4-triazole-3-thione (IC50: 0.0039 mM) [Hong 2005]; 4-amino-5-(3-methylphenyl)-2,4-dihydro-3H-1,2,4-triazole-3-thione (IC50: 0.036 mM) [Hong 2005]; 4-amino-5-(4-chlorophenyl)-2,4-dihydro-3H-1,2,4-triazole-3-thione (IC50: above 0.1 mM) [Hong 2005]; 4-amino-5-(4-hydroxyphenyl)-2,4-dihydro-3H-1,2,4-triazole-3-thione (IC50: above 0.1 mM) [Hong 2005]; 4-amino-5-(4-methylphenyl)-2,4-dihydro-3H-1,2,4-triazole-3-thione (IC50: above 0.1 mM) [Hong 2005]; 4-amino-5-furan-2-yl-2,4-dihydro-3H-1,2,4-triazole-3-thione (IC50: above 0.1 mM) [Hong 2005]; 4-amino-5-phenyl-2,4-dihydro-3H-1,2,4-triazole-3-thione (IC50: 0.00032 mM) [Hong 2005]; 4-amino-5-pyridin-2-yl-2,4-dihydro-3H-1,2,4-triazole-3-thione (IC50: 0.045 mM) [Hong 2005]; 4-amino-5-pyridin-3-yl-2,4-dihydro-3H-1,2,4-triazole-3-thione (IC50: 0.051 mM) [Hong 2005]; 4-amino-5-pyridin-4-yl-2,4-dihydro-3H-1,2,4-triazole-3-thione (IC50: 0.013 mM) [Hong 2005]; 4-amino-5-thiophen-2-yl-2,4-dihydro-3H-1,2,4-triazole-3-thione (IC50: 0.045 mM) [Hong 2005]
IC50 in Populus sieboldii x Populus grandidentata: 0.00032 mM for 4-amino-5-phenyl-2,4-dihydro-3H-1,2,4-triazole-3-thione (IC50: 0.00032 mM) [Hong 2005]; 0.0039 mM for 4-amino-5-(3-fluorophenyl)-2,4-dihydro-3H-1,2,4-triazole-3-thione (IC50: 0.0039 mM) [Hong 2005]; 0.005 mM for 4-amino-5-(3-chlorophenyl)-2,4-dihydro-3H-1,2,4-triazole-3-thione (IC50: 0.005 mM) [Hong 2005]; 0.013 mM for 4-amino-5-pyridin-4-yl-2,4-dihydro-3H-1,2,4-triazole-3-thione (IC50: 0.013 mM) [Hong 2005]; 0.036 mM for 4-amino-5-(3-methylphenyl)-2,4-dihydro-3H-1,2,4-triazole-3-thione (IC50: 0.036 mM) [Hong 2005]; 0.045 mM for 4-amino-5-pyridin-2-yl-2,4-dihydro-3H-1,2,4-triazole-3-thione (IC50: 0.045 mM) [Hong 2005]; 0.045 mM for 4-amino-5-thiophen-2-yl-2,4-dihydro-3H-1,2,4-triazole-3-thione (IC50: 0.045 mM) [Hong 2005]; 0.051 mM for 4-amino-5-pyridin-3-yl-2,4-dihydro-3H-1,2,4-triazole-3-thione (IC50: 0.051 mM) [Hong 2005]; 0.1 mM for 4-amino-5-(4-hydroxyphenyl)-2,4-dihydro-3H-1,2,4-triazole-3-thione (IC50: above 0.1 mM) [Hong 2005]; 0.1 mM for 4-amino-5-furan-2-yl-2,4-dihydro-3H-1,2,4-triazole-3-thione (IC50: above 0.1 mM) [Hong 2005]; 0.1 mM for 4-amino-5-(2-chlorophenyl)-2,4-dihydro-3H-1,2,4-triazole-3-thione (IC50: above 0.1 mM) [Hong 2005]; 0.1 mM for 4-amino-5-(4-chlorophenyl)-2,4-dihydro-3H-1,2,4-triazole-3-thione (IC50: above 0.1 mM) [Hong 2005]; 0.1 mM for 4-amino-5-(4-methylphenyl)-2,4-dihydro-3H-1,2,4-triazole-3-thione (IC50: above 0.1 mM) [Hong 2005]
Localisation in Populus sieboldii x Populus grandidentata: endoplasmic reticulum [Sato 2004]; Golgi apparatus [Sato 2004]
Source tissue in Populus sieboldii x Populus grandidentata: xylem (differentiating) [Sato 2004]
Cloning in Populus sieboldii x Populus grandidentata: expressed in Saccharomyces cerevisiae [Hong 2005]
Function in Gossypium hirsutum: metabolism (the enzyme catalyze the second step in the phenylpropanoid pathway) [Ni 2014]; metabolism (the enzyme catalyzes the second step in the phenylpropanoid pathway) [Ni 2014]; physiological function (the enzyme may be involved in regulating secondary wall development in cotton fibers) [Ni 2014]; physiological function (the enzyme may play an important role in cotton fiber elongation) [Ni 2014]
Expression in Gossypium hirsutum: up-regulated (expression increases during the secondary wall development period in cotton fibers) [Ni 2014]; up-regulated (expression reaches its highest level during the elongation stage of fiber development) [Ni 2014]
Source tissue in Gossypium hirsutum: cotton fibre [Ni 2014]; cotyledon [Ni 2014]; cotyledon (expression is relatively low) [Ni 2014]; leaf (expression is relatively low) [Ni 2014]; petal [Ni 2014]; petal (expression is relatively low) [Ni 2014]; plant ovule [Ni 2014]; root [Ni 2014]; stamen [Ni 2014]; stem [Ni 2014]
Molecular weight in Gossypium hirsutum: 57900 Da (calculated from sequence) [Ni 2014]; 58200 Da (calculated from sequence) [Ni 2014]
pI in Gossypium hirsutum: 9.58 (calculated from sequence) [Ni 2014]; 9.65 (calculated from sequence) [Ni 2014]
Natural substrates and products in Marchantia paleacea: trans-cinnamate + [reduced NADPH-hemoprotein reductase] + O2 -> 4-hydroxycinnamate + [oxidized NADPH-hemoprotein reductase] + H2O (the enzyme catalyzes the second step in phenylpropanoid synthesis, a pathway responsible for the synthesis of a wide variety of secondary metabolites) [Liu 2017]
Substrates and products in Marchantia paleacea: 3-hydroxycinnamate + [reduced NADPH-hemoprotein reductase] + O2 -> caffeate + [oxidized NADPH-hemoprotein reductase] + H2O [Liu 2017]; no activity with p-coumaric acid, 2-hydroxycinnamic acid or benzoic acid [Liu 2017]; trans-cinnamate + [reduced NADPH-hemoprotein reductase] + O2 -> 4-hydroxycinnamate + [oxidized NADPH-hemoprotein reductase] + H2O [Liu 2017]
Cofactors in Marchantia paleacea: cytochrome P450 (a heme-thiolate protein (P-450)) [Liu 2017]
KM in Marchantia paleacea: 0.000699 mM for trans-cinnamate (30°C, pH 7.5) [Liu 2017]; 0.001573 mM for trans-cinnamate (30°C, pH 7.5) [Liu 2017]; 0.01597 mM for 3-hydroxycinnamate (30°C, pH 7.5) [Liu 2017]; 0.2949 mM for 3-hydroxycinnamate (30°C, pH 7.5) [Liu 2017]
Function in Marchantia paleacea: metabolism (the enzyme catalyzes the second step in phenylpropanoid synthesis, a pathway responsible for the synthesis of a wide variety of secondary metabolites) [Liu 2017]
Source tissue in Marchantia paleacea: thallus [Liu 2017]
Molecular weight in Marchantia paleacea: 57290 Da (calculated from sequence) [Liu 2017]; 59600 Da (calculated from sequence) [Liu 2017]
pI in Marchantia paleacea: 8.74 (calculated from sequence) [Liu 2017]; 9.48 (calculated from sequence) [Liu 2017]
Cloning in Marchantia paleacea: expression vector and yeast strain WAT11 [Liu 2017]
Localisation in Brassica napus: endoplasmic reticulum [Chen 2007b]
Source tissue in Brassica napus: bud (BnC4H-1 and BvC4H-2 are co-dominantly expressed) [Chen 2007b]; cotyledon (BnC4H-1 and BvC4H-2 are co-dominantly expressed) [Chen 2007b]; flower (BnC4H-1 and BvC4H-2 are co-dominantly expressed) [Chen 2007b]; hypocotyl (BnC4H-1 and BvC4H-2 are co-dominantly expressed) [Chen 2007b]; leaf (BnC4H-1 is dominant over BnC4H-2) [Chen 2007b]; pericarp (BnC4H-1 is dominant over BnC4H-2) [Chen 2007b]; root (BnC4H-2 is dominant over BnC4H-1) [Chen 2007b]; seed (BnC4H-1 and BvC4H-2 are co-dominantly expressed in young and middle-stage seed. In old seed, BnC4H-2 is dominant over BnC4H-1) [Chen 2007b]; stem (BnC4H-1 and BvC4H-2 are co-dominantly expressed) [Chen 2007b]
Post-translational modification in Brassica napus: phosphoprotein [Chen 2007b]
Subunits in Brassica napus: x * 57730, calculated from sequence [Chen 2007b]
Molecular weight in Brassica napus: 57730 Da (x * 57730, calculated from sequence) [Chen 2007b]
pI in Brassica napus: 9.1 (calculated from sequence) [Chen 2007b]
Natural substrates and products in Populus sp.: trans-cinnamate + [reduced NADPH-hemoprotein reductase] + O2 -> 4-hydroxycinnamate + [oxidized NADPH-hemoprotein reductase] + H2O (the enzyme plays a central role in phenylpropanoid metabolism and lignin biosynthesis and possibly anchors a phenylpropanoid enzyme complex to the endoplasmic reticulum) [Ro 2001]
Substrates and products in Populus sp.: trans-cinnamate + [reduced NADPH-hemoprotein reductase] + O2 -> 4-hydroxycinnamate + [oxidized NADPH-hemoprotein reductase] + H2O [Ro 2001]
Cofactors in Populus sp.: cytochrome P450 [Ro 2001]
Function in Populus sp.: metabolism (cinnamate 4-hydroxylase is a key enzyme in the early phenylpropanoid pathway) [Bjurhager 2010]; downregulation of cinnamate 4-hydroxylase reduces Klason lignin content by 30% with no significant change in syringyl to guaiacyl ratio, effect on the wood ultrastructure and mechanical behavior, overview [Bjurhager 2010]
Localisation in Populus sp.: endoplasmic reticulum [Ro 2001]
Source tissue in Populus sp.: leaf [Ro 2001]; xylem (highest level of activity) [Ro 2001]; stem [Bjurhager 2010]
Variants in Populus sp.: C4H downregulation using RNAi, phenotype, overview [Bjurhager 2010]
Cloning in Populus sp.: cinnamate 4-hydroxylase and cinnamate 4-hydroxylase fused to the FLAG epitope expressed in yeast. A chimeric cinnamate 4-hydroxylase/green fluorescent protein gene is engineered and stable expressed in Arabidopsis [Ro 2001]
Natural substrates and products in Anthoceros agrestis: trans-cinnamate + [reduced NADPH-hemoprotein reductase] + O2 -> 4-hydroxycinnamate + [oxidized NADPH-hemoprotein reductase] + H2O (enzyme is involved in the biosynthesis of rosmarinic acid) [Petersen 2003]
Substrates and products in Anthoceros agrestis: trans-cinnamate + [reduced NADPH-hemoprotein reductase] + O2 -> 4-hydroxycinnamate + [oxidized NADPH-hemoprotein reductase] + H2O [Petersen 2003]; trans-cinnamate + [reduced NADPH-hemoprotein reductase] + O2 -> 4-hydroxycinnamate + [oxidized NADPH-hemoprotein reductase] + H2O (reaction with NADH shows 50% of the activity with NADPH) [Petersen 2003]
Cofactors in Anthoceros agrestis: cytochrome P450 [Petersen 2003]; NADH (50% of the activity with NADPH) [Petersen 2003]
Inhibitors (-) in Anthoceros agrestis: cytochrome c (hydroxylase activity with NADPH is strongly inhibited, activity with NADH is less susceptible) [Petersen 2003]
KM in Anthoceros agrestis: 0.005 mM for trans-cinnamate [Petersen 2003]; 0.06 mM for NADPH [Petersen 2003]
Source tissue in Anthoceros agrestis: cell culture [Petersen 2003]
pH optimum in Anthoceros agrestis: 7 [Petersen 2003]
pH range in Anthoceros agrestis: 6.3-8.2 (50% of maximal activity at pH 6.3 and pH 8.2) [Petersen 2003]
Temperature optimum in Anthoceros agrestis: 25 °C [Petersen 2003]
Temperature range in Anthoceros agrestis: 40 °C (0°C: 45% of maximal activity, 40°C: 60% of maximal activity) [Petersen 2003]
Substrates and products in Populus trichocarpa: trans-cinnamate + [reduced NADPH-hemoprotein reductase] + O2 -> 4-hydroxycinnamate + [oxidized NADPH-hemoprotein reductase] + H2O [Lu 2006, Chen 2011]
KM in Populus trichocarpa: 0.0036 mM for trans-cinnamate (isoforms C4H1/C4H2/p-coumaroyl ester 3-hydroxylase C3H3 complex, pH 7.0, 20°C) [Chen 2011]; 0.0037 mM for trans-cinnamate (isoforms C4H1/C4H2 complex, pH 7.0, 20°C) [Chen 2011]; 0.0048 mM for trans-cinnamate (isoform C4H1/p-coumaroyl ester 3-hydroxylase C3H3 complex, pH 7.0, 20°C) [Chen 2011]; 0.0059 mM for trans-cinnamate (isoform C4H2/p-coumaroyl ester 3-hydroxylase C3H3 complex, pH 7.0, 20°C) [Chen 2011]; 0.007 mM for trans-cinnamate (isoform C4H1, pH 7.0, 20°C) [Chen 2011]; 0.04 mM for trans-cinnamate (isoform C4H2, pH 7.0, 20°C) [Chen 2011]
Function in Populus trichocarpa: physiological function (cinnamic acid 4-hydroxylases isoforms C4H1 and C4H2 and a p-coumaroyl ester 3-hydroxylase C3H3 interact, forming heterodimeric C4H1/C4H2, C4H1/C3H3, and C4H2/C3H3 and heterotrimeric PtrC4H1/C4H2/C3H3 membrane protein complexes. Enzyme kinetics demonstrates that the enzymatic efficiency for any of the complexes is 70-6500 times greater than that of the individual proteins) [Chen 2011]
Source tissue in Populus trichocarpa: epidermis [Lu 2006]; phloem [Lu 2006]; xylem [Lu 2006]
Cloning in Populus trichocarpa: expressed in Saccharomyces strain INVSC2(CPR) [Lu 2006]

Enzyme: EC 1.14.14.91: trans-cinnamate 4-monooxygenase.
Class: Oxidoreductases > Acting on paired donors, with incorporation or reduction of molecular oxygen > With reduced flavin or flavoprotein as one donor, and incorporation of one atom of oxygen into the other donor
Synonyms: BnC4H-1, BnC4H-2, C4H, C4H1, C4H2, CA4H, CA4Hase, cinnamate 4-hydroxlase, cinnamate 4-hydroxylase, cinnamate 4-monooxygenase, cinnamate hydroxylase, cinnamate-4-hydroxylase, cinnamic 4-hydroxylase, cinnamic acid 4-hydroxylase, cinnamic acid 4-monooxygenase, cinnamic acid p-hydroxylase, cinnamic-4-hydroxylase, CsC4H, CYP 73, CYP73, CYP73A1, CYP73A10, CYP73A24, CYP73A32, CYP73A5, Cytochrome P450 73, cytochrome P450 cinnamate 4-hydroxylase, EC 1.14.13.11, hydroxylase, cinnamate 4-, IbC4H, LrC4H, More, MpC4H1, MpC4H2, OsaC4H, oxygenase, cinnamate 4-mono-, P450C4H, PaC4H, RsC4H, SbC4H, SmC4H, t-cinnamic acid hydroxylase, trans-cinnamate 4-hydroxylase, trans-cinnamic acid 4-hydroxylase
KEGG pathways: Biosynthesis of secondary metabolites; Flavonoid biosynthesis; Microbial metabolism in diverse environments; Phenylalanine metabolism; Phenylpropanoid biosynthesis; Stilbenoid, diarylheptanoid and gingerol biosynthesis; Ubiquinone and other terpenoid-quinone biosynthesis
MetaCyc pathways: avenanthramide biosynthesis; coumarin biosynthesis (via 2-coumarate); phenylpropanoid biosynthesis, initial reactions; rosmarinic acid biosynthesis I; suberin monomers biosynthesis
BRENDA pathways: phenylpropanoid biosynthesis; suberin monomers biosynthesis
Protein in Helianthus tuberosus: studied in [Beneviste 1977, Reichhart 1982, Gabriac 1991, Teutsch 1993, Urban 1994]; expressed by an optimized yeast system [Pierrel 1994]; CYP73A1 (Q04468) [Gravot 2004]
Names used in Helianthus tuberosus: cinnamic acid 4-hydroxylase [Gravot 2004]; CYP73A1 [Gravot 2004]
Protein in Arabidopsis thaliana: studied in [Bell-Lelong 1997, Schilmiller 2009]; recombinant [Chen 2007a]
Names used in Arabidopsis thaliana: C4H [Chen 2007a]; cinnamate 4-hydroxylase [Chen 2007a, Schilmiller 2009]; CYP73A5 [Chen 2007a]
Protein in Cucumis sativus: studied in [Billett 1980, Billett 1978a]; cv. Venlo Pickling [Billett 1978b]; c4H (Q17UC0) (L. cv.Wisconsin SMR-58) [Belles 2008]
Names used in Cucumis sativus: cinnamic acid 4-hydroxylase [Belles 2008]
Protein in Populus sieboldii x Populus grandidentata: studied in [Sato 2004, Hong 2005]
Names used in Populus sieboldii x Populus grandidentata: C4H [Hong 2005]; trans-cinnamate 4-hydroxylase [Hong 2005]
Protein in Gossypium hirsutum: C4H1 (E4W6M8), C4H2 (E4W6M9) [Ni 2014]
Names used in Gossypium hirsutum: C4H1 [Ni 2014]; C4H2 [Ni 2014]; cinnamate 4-hydroxylase [Ni 2014]
Protein in Marchantia paleacea: A0A1Z2R7G7, A0A1Z2R7G9 [Liu 2017]
Names used in Marchantia paleacea: C4H1 [Liu 2017]; C4H2 [Liu 2017]; MpC4H1 [Liu 2017]; MpC4H2 [Liu 2017]
Protein in Brassica napus: C4H (A5GZU5), BnaA04g17570D (A5GZU7) [Chen 2007b]
Names used in Brassica napus: BnC4H-1 [Chen 2007b]; BnC4H-2 [Chen 2007b]; cinnamate 4-hydroxylase [Chen 2007b]
Protein in Populus sp.: Populus trichocarpa * Populus deltoides [Ro 2001]; studied in [Bjurhager 2010]
Names used in Populus sp.: C4H [Bjurhager 2010]; cinnamate 4-hydroxylase [Bjurhager 2010]
Protein in Anthoceros agrestis: studied in [Petersen 2003]
Names used in Anthoceros agrestis: cinnamic acid 4-hydroxylase [Petersen 2003]
Protein in Populus trichocarpa: studied in [Lu 2006, Chen 2011]
Names used in Populus trichocarpa: C4H [Lu 2006]; cinnamate 4-hydroxylase [Lu 2006]

References:
[Billett 1980] Billett, E.E.; Smith, H. Control of phenylalanine ammonia-lyase and cinnamic acid 4-hydroxylase in gherkin tissue (1980), Phytochemistry, 19, 1035-1041.
[Billett 1978a] Billett, E.E.; Smith, H. Cinnamic acid 4-hydroxylase from Gherkin tissue (1978), Phytochemistry, 17, 1511-1516.
[Beneviste 1977] Beneviste, I.; Salaun, J.P.; Durst, F. Wounding-induced cinnamic acid hydroxylase in Jerusalem artichoke tuber (1977), Phytochemistry, 16, 69-73.
[Billett 1978b] Billett, E.E.; Wallace, W.; Smith, H. A specific and reversible macromolecular inhibitor of phenylalanine ammonia-lyase and cinnamic acid-4-hydroxylase in gherkins (1978), Biochim. Biophys. Acta, 524, 219-230.
[Reichhart 1982] Reichhart, D.; Simon, A.; Durst, F. Autocatalytic inactivation of plant cytochrome P-450 enzymes: selective inactivation of cinnamic acid 4-hydroxylase from Helianthus tuberosus by 1-aminobenzotriazole (1982), Arch. Biochem. Biophys., 216, 522-529.
[Gabriac 1991] Gabriac, B.; Werck-Reichhart, D.; Teutsch, H.; Durst, F. Purification and immunocharacterization of a plant cytochrome P450: the cinnamic acid 4-hydroxylase (1991), Arch. Biochem. Biophys., 288, 302-309.
[Teutsch 1993] Teutsch, H.G.; Hasenfratz, M.P.; Lesot, A.; Stoltz, C.; Garnier, J.M.; Jeltsch, J.M.; Durst, F.; Werck-Reichhart, D. Isolation and sequence of a cDNA encoding the Jerusalem artichoke cinnamate 4-hydroxylase, a major plant cytochrome P450 involved in the general phenylpropanoid pathway (1993), Proc. Natl. Acad. Sci. USA, 90, 4102-4106.
[Urban 1994] Urban, P.; Werck-Reichhart, D.; Teutsch, H.G.; Durst, F.; Regnier, S.; Kazmaier, M.; Pompon, D. Characterization of recombinant plant cinnamate 4-hydroxylase produced in yeast. Kinetic and spectral properties of the major plant P450 of the phenylpropanoid pathway (1994), Eur. J. Biochem., 222, 843-850.
[Pierrel 1994] Pierrel, M.A.; Batard, Y.; Kazmaier, M.; Mignotte-Vieux, C.; Durst, F.; Werck-Reichhart, D. Catalytic properties of the plant cytochrome P450 CYP73 expressed in yeast. Substrate specificity of a cinnamate hydroxylase (1994), Eur. J. Biochem., 224, 835-844.
[Ro 2001] Ro, D.K.; Mah, N.; Ellis, B.E.; Douglas, C.J. Functional characterization and subcellular localization of poplar (Populus trichocarpa.times. Populus deltoides) cinnamate 4-hydroxylase (2001), Plant Physiol., 126, 317-329.
[Bell-Lelong 1997] Bell-Lelong, D.A.; Cusumano, J.C.; Meyer, K.; Chapple, C. Cinnamate-4-hydroxylase expression in Arabidopsis. Regulation in response to development and the environment (1997), Plant Physiol., 113, 729-738.
[Gravot 2004] Gravot, A.; Larbat, R.; Hehn, A.; Lievre, K.; Gontier, E.; Goergen, J.L.; Bourgaud, F. Cinnamic acid 4-hydroxylase mechanism-based inactivation by psoralen derivatives: cloning and characterization of a C4H from a psoralen producing plant-Ruta graveolens-exhibiting low sensitivity to psoralen inactivation (2004), Arch. Biochem. Biophys., 422, 71-80.
[Sato 2004] Sato, T.; Takabe, K.; Fujita, M. Immunolocalization of phenylalanine ammonia-lyase and cinnamate-4-hydroxylase in differentiating xylem of poplar (2004), C. R. Biol., 327, 827-836.
[Petersen 2003] Petersen, M. Cinnamic acid 4-hydroxylase from cell cultures of the hornwort Anthoceros agrestis (2003), Planta, 217, 96-101.
[Hong 2005] Hong, S.; Yamada, N.; Harada, A.; Kawai, S.; Kuwano, E. Inhibition of trans-cinnamate 4-hydroxylase by 4-amino-5-aryl-2,3-dihydro-3H-1,2,4-triazole-3-thiones (2005), J. Pest. Sci., 30, 406-408.
[Chen 2007a] Chen, H.; Jiang, H.; Morgan, J.A. Non-natural cinnamic acid derivatives as substrates of cinnamate 4-hydroxylase (2007), Phytochemistry, 68, 306-311.
[Lu 2006] Lu, S.; Zhou, Y.; Li, L.; Chiang, V.L. Distinct roles of cinnamate 4-hydroxylase genes in Populus (2006), Plant Cell Physiol., 47, 905-914.
[Chen 2007b] Chen, A.; Chai, Y.; Li, J.; Chen, L. Molecular cloning of two genes encoding cinnamate 4-hydroxylase (C4H) from oilseed rape (Brassica napus) (2007), J. Biochem. Mol. Biol., 40, 247-260.
[Belles 2008] Belles, J.M.; Lopez-Gresa, M.P.; Fayos, J.; Pallas, V.; Rodrigo, I.; Conejero, V. Induction of cinnamate 4-hydroxylase and phenylpropanoids in virus-infected cucumber and melon plants (2008), Plant Sci., 174, 524-533.
[Schilmiller 2009] Schilmiller, A.L.; Stout, J.; Weng, J.K.; Humphreys, J.; Ruegger, M.O.; Chapple, C. Mutations in the cinnamate 4-hydroxylase gene impact metabolism, growth and development in Arabidopsis (2009), Plant J., 60, 771-782.
[Bjurhager 2010] Bjurhager, I.; Olsson, A.M.; Zhang, B.; Gerber, L.; Kumar, M.; Berglund, L.A.; Burgert, I.; Sundberg, B.; Salmen, L. Ultrastructure and mechanical properties of Populus wood with reduced lignin content caused by transgenic down-regulation of cinnamate 4-hydroxylase (2010), Biomacromolecules, 11, 2359-2365.
[Chen 2011] Chen, H.C.; Li, Q.; Shuford, C.M.; Liu, J.; Muddiman, D.C.; Sederoff, R.R.; Chiang, V.L. Membrane protein complexes catalyze both 4- and 3-hydroxylation of cinnamic acid derivatives in monolignol biosynthesis (2011), Proc. Natl. Acad. Sci. USA, 108, 21253-21258.
[Ni 2014] Ni, Z.; Li, B.; Neumann, M.; Lü, M.; Fan, L. Isolation and expression analysis of two genes encoding cinnamate 4-hydroxylase from cotton (Gossypium hirsutum) (2014), J. Integr. Agric., 13, 2102-2112 .
[Liu 2017] Liu, X.Y.; Yu, H.N.; Gao, S.; Wu, Y.F.; Cheng, A.X.; Lou, H.X. The isolation and functional characterization of three liverwort genes encoding cinnamate 4-hydroxylase (2017), Plant Physiol. Biochem., 117, 42-50 .